Automatic matches of the figure's words to Homo sapiens gene names (unchecked): UROD, UROS, ALAD, CPOX, PPOX, FECH, XDH, TYRP1, TH, PAH, SPR, PTS, AR

Caption: The four identified pathways responsible for P. margaritifera inner shell color: the heme biosynthesis and degradation pathways, the pterins pathway, the Raper–Mason pathway, and the purine metabolism pathway. The putative pigments are shown with colored circles; those validated by Raman spectroscopy have a Raman graph symbol. The red, yellow, and green arrows refer to the synthesis of red, yellow, and green pigments, respectively. ALAS: aminolevulinic acid synthase; ALAD: delta-aminolevulinic acid dehydratase; PBGD: porphibilinogen deaminase; UROS: uroporphyrinogen III synthase; UROD: uroporphyrinogen decarboxylase; CPOX: coproporphyrinogen oxidase; PPOX: protoporphyrinogen oxidase; FECH: ferrochelatase; HO: heme oxygenase; BVR: biliverdin reductase; UGT: UDP-glucuronyltransferase; GTPH: GTP cyclohydrolyase I; PTS: 6-pyruvoyltetrahydropterin/6-carboxytetrahydropterin synthase; AR: aldose reductase; AHR1: aldehyde reductase 1; SPR: sepiapterin reductase; PAH: phenylalanine-4-hydroxylase; TPH: tryptophan 5-monooxygenase; TH: tyrosine 3-monooxygenase; Tyrp1: tyrosinase-related protein 1; GST: gluthathione-S-transferase; XDH: xanthine dehydrogenase.
Paper: Molecular Pathways and Pigments Underlying the Colors of the Pearl Oyster Pinctada margaritifera var. cumingii (Linnaeus 1758). Pierre-Louis Stenger, et al. Genes (Basel). 2021 Mar;12(3):421. PMC7998362, F7
Pathway figure: Four identified pathways responsible for P
